Type: protein
Organism: Homo sapiens

Targets:
1. [this protein] up-regulates Postsynaptic density assembly (phenotype) (indirect). PMID 28179641
2. [this protein] up-regulates the activity of ACTN1 by relocalization. PMID 28179641

Regulator: SHANK1
Identifier: Q9Y566
Protein name: SH3 and multiple ankyrin repeat domains protein 1